Loss, Cochlear function
Key event 319, AOP-Wiki

Level of organisation: Organ
Organ: ear
Component: process cochlear degeneration (MP:0000032), action increased
Upstream events: Hippocampal Physiology, Altered
Taxa (evidence): rat

Part of:
- Upregulation of Thyroid Hormone Catabolism via Activation of Hepatic Nuclear Receptors, and Subsequent Adverse Neurodevelopmental Outcomes in Mammals (AOP 8, as adverse outcome)